MUTL-alpha (MLH1-PMS2 (HR quality check complex))
Signalling relations curated in SPIKE. Organism: Homo sapiens.
S.Y. Siehler et al. DNA Repair 8 (2009) 242-252

- Complex with members: MLH1, PMS2
- Upstream: PCNA-RFC activates (+) MUTL-alpha by physical interaction, acting on PMS2 [Kadyrov 2006, PMID 16873062]
- Upstream: MutS-alpha complex activates (+) MUTL-alpha by physical interaction, acting on PMS2 [Li 2008, PMID 18157157]
- Upstream: IDLs activates (+) MUTL-alpha by physical interaction, acting on PMS2 [Buermeyer 1999, PMID 10690417]
- Downstream: MUTL-alpha activates (+) SSB [Kadyrov 2006, PMID 16873062] [Wimmer 2008, PMID 18709565]
- Downstream: MUTL-alpha activates (+) ATR-ATRIP by physical interaction, acting on ATRIP [Yoshioka 2006, PMID 16713580]
- Interacts with: IDLs [PMID 16612326]; MutS-alpha complex [PMID 16612326]